Automatic matches of the figure's words to Homo sapiens gene names (unchecked): STAC, TJP1, TJP2

Caption: A) Comparison of the putative biosynthetic gene cluster (BGC) of tjipanazole biosynthesis in F. ambigua (Näg.) Gomont 108b with the BGC of staurosporine in Streptomyces sp. TP‐A0274 and the BGC of rebeccamycin in Lechevalieria aerocolonigenes ATCC 39243. Oxidase‐like genes are coloured red, the methyltransferase‐like gene in yellow, halogenase‐like genes in violet, and the remaining in blue. Genes are drawn to scale, tjp3–10 are enlarged. Dashed lines show homology of the genes between the BGCs (for details concerning the homologous genes, see Table S1). B) Putative biosynthetic pathway of the tjipanazoles in F. ambigua (Näg.) Gomont 108b. All named metabolites were detected by HPLC‐HRMS as [M ‐ H]− ions in the extract of the strain (R=Cl or H). For the intermediates, the position of the functional groups has not been experimentally proven.
Paper: Halogenation‐Guided Chemical Screening Provides Insight into Tjipanazole Biosynthesis by the Cyanobacterium Fischerella ambigua . Tomasz Chilczuk, et al. Chembiochem. 2020 Aug 3;21(15):2170-2177. PMC7497240, F2
Pathway figure: A) Comparison of the putative biosynthetic gene cluster (BGC) of tjipanazole biosynthesis in F
